MNXR205274: reaction in the MetaNetX namespace

Reaction: 5-trans Prostaglandin D2 + NADPH = prostaglandin F2alpha + NADP(+)
Mass and charge balanced.
Compounds:
- 5-trans Prostaglandin D2 (MNXM1119322; chebi:156156), C20H32O5, charge 0, SMILES CCCCC[C@H](O)/C=C/[C@H]1C(=O)C[C@H](O)[C@@H]1C/C=C/CCCC(=O)O
- NADPH (MNXM738702; chebi:57783), C21H26N7O17P3, charge -4, SMILES NC(=O)C1=CN([C@@H]2O[C@H](COP(=O)([O-])OP(=O)([O-])OC[C@H]3O[C@@H](N4C=NC5=C4N=CN=C5N)[C@H](OP(=O)([O-])[O-])[C@@H]3O)[C@@H](O)[C@H]2O)C=CC1
- prostaglandin F2alpha (MNXM1364070; chebi:57404), C20H33O5, charge -1, SMILES CCCCC[C@H](O)/C=C/[C@@H]1[C@@H](C/C=C\CCCC(=O)[O-])[C@@H](O)C[C@H]1O
- NADP(+) (MNXM5; chebi:58349), C21H25N7O17P3, charge -3, SMILES NC(=O)C1=CC=C[N+]([C@@H]2O[C@H](COP(=O)([O-])OP(=O)([O-])OC[C@H]3O[C@@H](N4C=NC5=C4N=CN=C5N)[C@H](OP(=O)([O-])[O-])[C@@H]3O)[C@@H](O)[C@H]2O)=C1

The same reaction in each source database:
- VMH HMR_1329: h + Nicotinamide adenine dinucleotide phosphate - reduced + prostaglandin D2(1-) => Nicotinamide adenine dinucleotide phosphate + prostaglandin F2alpha(1-)
